Pathway figure: Anti-Viral Effector Molecules in Mollusc Hemolymph
Paper: The Role of Anti-Viral Effector Molecules in Mollusc Hemolymph. Angus Watson, et al. Biomolecules. 2022 Mar;12(3):345. PMC8945852, F1
Possible Drosophila melanogaster genes, matched automatically to the figure's text: Vago, dome, vir-1, Akt, tor, mTor, imd, Dif

Caption: Viral infection in (A) D. melanogaster activates the RNAi, JAK-STAT, immune deficiency (Imd), and Toll pathways, whereas (B) molluscs rely on the RNAi pathway and homologs of an ancient IFN-like pathway. The RNAi involves Dicer-2 cleaving viral dsRNA to form siRNAs, which interact with RISC to seek and bind to complementary viral mRNA. The JAK-STAT pathway is activated when Upd cytokines bind to Dome, triggering JAK, and, subsequently STAT and vir-1, the latter of which may also be upregulated by RISC. The JAK-STAT pathway also upregulates PI3K and Akt to mediate TOR, which controls the autophagic response. The NF-κB effector genes, which in turn regulate cytokine levels and other transcriptional responses, can be upregulated following either the Imd or Toll pathway, the latter of which involves the intracellular signaling cascade of proteins such as dMyD88, Tube, and Pelle. Modified figure derived from [,] and created with BioRender.com.
